Regulon: DVU2934 regulon
Species: Desulfohalobium retbaense DSM 5692
Database: RegPrecise 3
Regulator family: Fis
Regulator locus tag: Dret_0548
Regulog: DVU2934 - Desulfovibrionales
Regulator type: Transcription factor
Regulation mode: activator
Size: 1 genes in 1 operons
Method: comparative genomics reconstruction; positions are relative to the first gene's start codon

Regulated operons:
Operon lpxC
  Sites: TGTCAAAGAACAACA at -136 (score 3.6); TGTGTCAAAGGGACA at -114 (score 3.8)
  lpxC (Dret_2081): UDP-3-0-acyl N-acetylglucosamine deacetylase
